ATP-binding cassette, subfamily C (CFTR/MRP), member 12
KEGG ortholog K05672
Symbol: ABCC12

Pathways:
- ABC transporters (map02010)

Functional classification:
- KEGG Orthology (KO) > Brite Hierarchies > Protein families: signaling and cellular processes > Transporters
- Transporters > ABC transporters, eukaryotic type > ABCC (CFTR/MRP) subfamily > ABCC1, 2, 3, 4, 5, 6, 10, 11, 12, 13 subgroups

Genes in model organisms:
- Homo sapiens (human): ABCC12
- Mus musculus (house mouse): Abcc12
- Rattus norvegicus (rat): Abcc12
- Danio rerio (zebrafish): abcc12

Cross-references:
- TC: 3.A.1.208
